Caption: Schematic illustration of the preparation and mechanism of the function of LV-sHDL. (A) Preparation of LV-sHDL. (B) The mechanism of LV-sHDL in tumor tissue. sHDL is applied to deliver LEN and vadimezan together into tumor tissue through a recognition with the SR-B1 on 4T1 tumor cells. LEN is supposed to induce immunogenic cell death (ICD) to trigger antitumor immune response, and vadimezan is expected to activate STING pathway to enhance the dendritic cell (DC) maturation and regulate the immunosuppressive microenvironment simultaneously, thus improving the antitumor effect. Figure was created and reprinted with the permission from with BioRender.com.
Paper: Lenvatinib- and vadimezan-loaded synthetic high-density lipoprotein for combinational immunochemotherapy of metastatic triple-negative breast cancer. Chao Zheng, et al. Acta Pharm Sin B. 2022 Sep;12(9):3726-3738. PMC9513558, F1
Pathway figure: Lenvatinib- and vadimezan-loaded synthetic high-density lipoprotein for combinational immunochemotherapy of metastatic triple-negative breast cancer
